Relations of Homo sapiens DDX1 in HumanCyc, through Pathway Commons
These relations were computed from reaction records, so a cited paper may support only one of the underlying steps.

DDX1 catalyses a step that precedes the step catalysed by GUK1 [PMID 8663313, 21311021]; NT5C2 [PMID 10766785, 21311021].